Automatic matches of the figure's words to Homo sapiens gene names (unchecked): CAD, IL15RA, FADD, TRADD, TRAF2
Automatic matches of the figure's words to Mus musculus gene names (unchecked): Cad, Il15ra, cy, Fadd, Tradd, Traf2

Caption: Proposed interplay between IL-15 and TNF-α signaling in skeletal muscle. Binding of TNF-α to TNF-R1 triggers the extrinsic pathway of apoptosis. Chronic IL-15 stimulation may result in downregulation of TNF-R1 and subsequent prevention of TNF-α-mediated apoptosis (solid line). Actions of IL-15 may be transduced by its cell surface trimeric receptor. IL-15 may also interact with IL-15Rα on the plasma membrane and be presented to adjacent cells (or portions of a muscle fiber) expressing the γc/IL-2Rβ heterodimer. Soluble IL-15Rα (sIL-15Rα) may be important for secretion, stabilization and activity of IL-15. Additionally, in the presence of an acute apoptotic stimulus, IL-15Rα might counteract DISC assembly and promote the production of anti-apoptotic proteins such as FLIPs and cIAPs via NF-κB activation (dashed lines).
Paper: Changes in IL-15 expression and death-receptor apoptotic signaling in rat gastrocnemius muscle with aging and life-long calorie restriction. Emanuele Marzetti, et al. Mech Ageing Dev. ;130(4):272-280. PMC2768529, F8
Pathway figure: Proposed interplay between IL-15 and TNFA signaling in skeletal muscle
